TRAC (T cell receptor alpha constant)
Signalling relations curated in SPIKE. Organism: Homo sapiens.

Interacts with: TRBC1 [PMID 12429093]